CHEBI:166824+CHEBI:53000+HLA-DMB+HLA-DOA
Organism: Homo sapiens
Identifier: complex of CHEBI:166824_CHEBI:53000_P06340_P28068

Regulation collected from pathway and interaction resources:
- LAG3 (Lymphocyte activation gene 3 protein) inhibits CHEBI:166824+CHEBI:53000+HLA-DMB+HLA-DOA [SIGNOR; PMID 35413245]